Spmip6 (MGI:MGI:1920971)
Organism: Mus musculus
Type: Gene Ontology causal activity model

Annotated activities:
- Spmip6 has alpha-tubulin binding [PMID 18163442]
- Spmip6 acts causally upstream of or within protein-containing complex assembly [PMID 18163442]
Other statements:
- Spmip6 (located in cytoplasm (part of spermatid; part of testis)) [PMID 18163442]
- Spmip6 (located in perinuclear region of cytoplasm (part of testis; part of spermatid)) [PMID 18163442]